One subsystem of iEcHS_1320, a genome-scale metabolic model of Escherichia coli HS: 7 reactions.

Boundary reactions, cytosol, leaves the system: P-Cresol; 5'-deoxyribose; Aminoacetaldehyde; S-Adenosyl-4-methylthio-2-oxobutanoate; (2R,4S)-2-methyl-2,3,3,4-tetrahydroxytetrahydrofuran; Oxamate.
Boundary reactions, periplasm, leaves the system: 2 3 2'3' Tetrakis beta hydroxymyristoyl D glucosaminyl 1 6 beta D glucosamine 1 4' bisphosphate.

Subsystem: Intracellular demand